MNXR136829: benzylacetate esterase

Reaction: H(+) (MNXM1) + acetate (MNXM26) + benzyl alcohol (MNXM562) = benzyl acetate (MNXM3217) + H2O (WATER)
Mass and charge balanced.
Compounds:
- H(+) (MNXM1; mnx:PROTON), H, charge 1, SMILES [H+]
- acetate (MNXM26; chebi:30089), C2H3O2, charge -1, SMILES CC(=O)[O-]
- benzyl alcohol (MNXM562; chebi:17987), C7H8O, charge 0, SMILES OCC1=CC=CC=C1
- benzyl acetate (MNXM3217; chebi:52051), C9H10O2, charge 0, SMILES CC(=O)OCC1=CC=CC=C1
- H2O (WATER; mnx:WATER), H2O, charge 0, SMILES [H]O[H]

The same reaction in each source database:
- ModelSEED rxn12237 (benzylacetate esterase; RXNIM-6205): H2O + benzylacetate = Acetate + H+ + Phenylcarbinol
